# The Yeast Killer Toxin K1 (YKT-K1) Family (TC 1.C.6)

Transporter Classification Database family. Class 1: Channels/Pores; subclass 1.C: Pore-Forming Toxins (Proteins and Peptides).

A single, well-characterized yeast killer toxin, K1, produced by Saccharomyces cerevisiae killer strains that bear the specific satellite dsRNA which encodes the killer toxin, comprises the YKT-K1 family. A strain that produces the toxin is resistant to it, but other yeast strains are sensitive. The toxin is made as a preprotoxin which is processed during secretion via the endoplasmic reticulum, Golgi apparatus and secretory vesicles to yield the mature, active extracellular toxin.

K1 (19 kDa) is the best studied yeast killer toxin. It consists of two distinct, disulfide-bonded, unglycosylated subunits, α(9.5 kDa) and β (9.0 kDa) derived from a glycosylated 42 kDa protoxin. The protoxin is derived from the dsRNA-encoded, 316 amino acyl, 35 kDa preprotoxin M1p. The preprotoxin consists of an N-terminal 44 amino acyl leader sequence (δ), including a 26 amino acyl signal peptide, the 103 residue α-domain (positions 45-147), an 85 residue γ-peptide and the 83 residue β-domain (positions 234-316). The α- and β-subunits are disulfide-bonded in the mature toxin.

K1 kills susceptible yeast cells by (1) binding to a cell wall receptor, (2) binding to a membrane receptor, (3) inserting into the cytoplasmic membrane and (4) forming a voltage-independent cation-selective transmembrane channel which causes ion leakage and subsequent cell death. Two strongly hydrophobic regions near the C-terminus of the α-subunit (residues 72-91 and 112-130) form α-helical structures that presumably insert into the membrane to form the oligomeric channel. Some other nonhomologous yeast killer toxins are believed to function as channels, but many others kill target yeast cells by unrelated mechanisms.

K1 toxin is encoded by a yeast viral gene and targets virus-free cells. K1 is known to produce uncontrolled leakage of K+, H+, ATP, and other small molecules from the target cell. Recently it has been suggested that the major killing effect is due to the loss of K+, and that the toxin functions in this capacity by activating the yeast TOK1 K+ channel rather than (or in addition to) forming a transmembrane channel (Ahmed et al., 1999).

The generalized transport reaction catalyzed by yeast killer toxin K1 is:

ions (in) ions (out).